# Adipyl-CoA + FAD <=> 5-Carboxy-2-pentenoyl-CoA + FADH2
KEGG reaction R06943

Equation
Adipyl-CoA + FAD <=> 5-Carboxy-2-pentenoyl-CoA + FADH2

Compounds
FAD (C00016, C27H33N9O15P2)
FADH2 (C01352, C27H35N9O15P2)
Adipyl-CoA (C14143, C27H44N7O19P3S)
5-Carboxy-2-pentenoyl-CoA (C14144, C27H42N7O19P3S)

Substrate-product pairs
Adipyl-CoA / 5-Carboxy-2-pentenoyl-CoA (RC00052)
FAD / FADH2 (RC00126)

Pathways
Caprolactam degradation (map00930)
Metabolic pathways (map01100)
Microbial metabolism in diverse environments (map01120)

Enzymes
(EC 1.3.99.-)

Orthologs
acyl-CoA dehydrogenase (DCAA, K06446)

Comment
adipyl-CoA dehydrogenase, DcaA
